Type: protein
Organism: Homo sapiens

Curated causal relations that act on it:
1. PAK3 (Serine/threonine-protein kinase PAK 3) up-regulates the activity of [this protein] by phosphorylation at Thr405 (TAGGTKGtVIKVPLK).
  Evidence (PMID 11517222; in vitro): P21-activated kinase 3 phosphorylated myosin VI, and the site was identified as Thr(406). The phosphorylation of myosin VI significantly facilitated the actin-translocating activity of myosin VI.

Regulated entity: MYO6
Identifier: Q9UM54
Protein name: Unconventional myosin-VI